PPI network based on the interaction of the differentially expressed genes between the M2 and M0 groups
Modular bioinformatics analysis demonstrates that a Toll-like receptor signaling pathway is involved in the regulation of macrophage polarization. Biao Ma, et al. Mol Med Rep. 2018 Nov;18(5):4313-4320. PMC6172368, F3

The PPI network based on the interaction of the differentially expressed genes between the M2 and M0 groups. This network consists of 56 protein nodes and 72 PPIs. The 10 highest degree proteins in this PPI network are presented as red nodes, where a circular node represents a protein and a gray line represents an interaction between nodes. PPI, protein-protein interaction.

Text mining of the figure suggests these Homo sapiens genes: LTA4H, GLRX, SLA, AQP9, PRKCH, SOD2, NFE2, WFS1, S100A9, CD14, S100A8, FGL2, PPARG, IGF2BP2, CCNH, GADD45A, CARD9, CYBB, CLEC4A, NPL, CDK14, MYD88, CDKN1A, SOCS1, TLR7, IRF4, CD209, CCNA2, CD1C, FCER2, JAG1, WNT5B, CYP27A1, ALDH1A2, PFKFB3, TYMS, CD1B, EPS15, FZD2, CH25H, PFKP, DHRS4, CD1E, GINS2, SNTB1, RAB33A, CCL22, CD1A, DTNA, CCL17, TK1, CDCA5
Text mining of the figure suggests these Mus musculus genes: Lta4h, Glrx, Sla, Aqp9, Prkch, Sod2, Nfe2, Wfs1, S100a9, Cd14, S100a8, Fgl2, Pparg, Igf2bp2, Ccnh, Gadd45a, Card9, Cybb, Npl, Cdk14, Myd88, Cdkn1a, Socs1, Tlr7, Irf4, Ccna2, Jag1, Wnt5b, Cyp27a1, Aldh1a2, Pfkfb3, Tyms, Eps15, Fzd2, Ch25h, Pfkp, Dhrs4, Gins2, Sntb1, Rab33a, Ccl22, Dtna, Ccl17, Tk1, Cdca5
